Type: phenotype
Organism: Homo sapiens

Curated causal relations that act on it:
1. DNA polymerase alpha:primase complex (complex: POLA1, POLA2, DNA primase complex) up-regulates [this phenotype] (indirect).
  Evidence (PMID 24043831): At the replication fork, primase is present in a constitutive complex with DNA polymerase α (Pol α), which extends the RNA primer with deoxynucleotides and makes the resulting RNA–DNA primer available to the leading- and lagging-strand polymerases, Pols ε and δ, for processive elongation
2. DNA polymerase delta (complex: POLD1, POLD2, POLD3, POLD4) up-regulates [this phenotype] (indirect).
  Evidence (PMID 12930972; Chlorocebus aethiops, COS cell): Processive DNA synthesis by DNA polymerases delta and epsilon requires the cellular replication factor C (RF‐C) and proliferating cell nuclear antigen (PCNA).
3. DNA polymerase epsilon (complex: POLE2, POLE, POLE4, POLE3) up-regulates [this phenotype] (indirect).
  Evidence (PMID 12930972; Chlorocebus aethiops, COS cell): Processive DNA synthesis by DNA polymerases delta and epsilon requires the cellular replication factor C (RF‐C) and proliferating cell nuclear antigen (PCNA).
4. DNA polymerase gamma (complex: POLG, POLG2) up-regulates [this phenotype] (indirect).
  Evidence (PMID 19837034; in vitro): DNA Pol gamma, in contrast to the many nuclear DNA polymerases (DNAPs) that have specialized functions, is solely responsible for DNA replication and repair in mitochondria.
5. G1/S_transition (phenotype) up-regulates [this phenotype] (indirect).
  Evidence (PMID 21524151; Homo sapiens): In addition to the successive phosphorylation of pRb by active Cyclin/Cdk complexes, other factors can also impact upon S-phase entry Subsequently, the initiation of replication requires the formation of a pre-initiation complex (pre-IC) that is initiated by phosphorylation of Mcm2-7 by CyclinE/Cdk2 and DDK (Dbf4- and Drf1-dependent kinase) and recruitment of Cdc45 onto the chromatin (Figure 1). This recruitment is thought to be the critical step for the activation of the Mcm2-7 helicase activity and replication initiation. Finally, unwinding of the chromatin enables DNA-polymerase _ to initiate DNA synthesis and DNA-polymerase _ to continue replication
6. INO80 complex (complex: ACTL6A, TFPT, YY1, INO80D, NFRKB, INO80C, INO80E, MCRS1, INO80B, ACTR8, ACTR5, INO80, RUVBL2, RUVBL1, UCHL5) up-regulates [this phenotype] (indirect).
  Evidence (PMID 25016522; Homo sapiens): Here, we have systematically investigated the involvement of the catalytic subunit of the human INO80 complex during unchallenged replication and under replication stress by following the effects of its depletion on cell survival, S-phase checkpoint activation, the fate of individual replication forks, and the consequences of fork collapse. We report that INO80 was specifically needed for efficient replication elongation, while it was not required for initiation of replication.
7. MCM (complex: MCM3, MCM4, MCM5, MCM7, MCM2, MCM6) up-regulates [this phenotype] (indirect).
  Evidence (PMID 19946136; Homo sapiens): The Mcm2-7 complex serves as the eukaryotic replicative helicase, the molecular motor that both unwinds duplex DNA and powers fork progression during DNA replication.
8. ORC (complex: ORC5, ORC4, ORC1, ORC2, ORC3, ORC6) up-regulates [this phenotype] (indirect).
  Evidence (PMID 32808929; Homo sapiens): The dynamic nature of the human origin recognition complex revealed through five cryoEM structures Genome replication is initiated from specific origin sites established by dynamic events. The Origin Recognition Complex (ORC) is necessary for orchestrating the initiation process by binding to origin DNA, recruiting CDC6, and assembling the MCM replicative helicase on DNA. Here we report five cryoEM structures of the human ORC (HsORC) that illustrate the native flexibility of the complex.  The very first step of this initiation process is accomplished by DNA association with the Origin Recognition Complex (ORC), a six-subunit protein that forms a partial ring around origin DNA
9. POLA1 (DNA polymerase alpha catalytic subunit) up-regulates [this phenotype] (indirect).
  Evidence (PMID 19608746; Homo sapiens): Mcm10 is an essential eukaryotic protein required for the initiation and elongation phases of chromosomal replication. Specifically, Mcm10 is required for the association of several replication proteins, including DNA polymerase alpha (pol alpha), with chromatin.

Regulated entity: DNA_replication
Identifier: SIGNOR-PH53